Organism: Mus musculus
Assembly: Heterotetramer

Components:
manganese(2+) (CHEBI:29035)
Becn1 (Beclin-1, UniProt O88597), 1 copy
Pik3c3 (Phosphatidylinositol 3-kinase catalytic subunit type 3, UniProt Q6PF93), 1 copy
Uvrag (UV radiation resistance-associated protein, UniProt Q8K245), 1 copy
Pik3r4 (Phosphoinositide 3-kinase regulatory subunit 4, UniProt Q8VD65), 1 copy

Ligands: specific substrate: 1-phosphatidyl-1D-myo-inositol(1−) (CHEBI:57880)
EC: 2.7.1.137
Evidence: biological system reconstruction evidence based on orthology evidence used in manual assertion (ECO:0005544)
References: PMID 16467569

Complex: Phosphatidylinositol 3-kinase complex, class III, UVRAG variant
Complex Portal accession: CPX-76
Also called: PK3C3-PI3R4BECN1-UVRAG complex; phosphoinositide 3-kinase complex; 1-phosphatidylinositol 3-kinase complex; PtdIns-3-kinase complex; PI3-kinase complex; ATP:1-phosphatidyl-1D-myo-inositol 3-phosphotransferase complex; PI3K complex; PIK3C3-C2 complex

A phosphatidylinositol 3-kinase complex that specifically phosphorylates 1-phosphatidyl-1D-myo-inositol(1-) (CHEBI:57880) in an ATP- and Mn(2+)-dependent manner. Plays a role in later stages of autophagy.

Gene Ontology: regulation of autophagy (GO:0010506); 1-phosphatidylinositol-3-kinase activity (GO:0016303); ATP binding (GO:0005524); phosphatidylinositol-3-phosphate biosynthetic process (GO:0036092); phosphatidylinositol 3-kinase complex, class III (GO:0035032)